# microRNA 125b
KEGG ortholog K16994
Symbol: MIR125B

Pathways:
- MicroRNAs in cancer (map05206)

Functional classification:
- KEGG Orthology (KO) > Brite Hierarchies > Protein families: signaling and cellular processes > Exosome
- KEGG Orthology (KO) > Brite Hierarchies > RNA family > Non-coding RNAs
- Exosome > Exosomal RNA > Exosomal RNA of breast milk
- Non-coding RNAs > Small non-coding RNA > Micro RNA

Genes in model organisms:
- Homo sapiens (human): MIR125B1, MIR125B2
- Mus musculus (house mouse): Mir125b-1, Mir125b-2
- Drosophila melanogaster (fruit fly): mir-125
- Rattus norvegicus (rat): Mir125b2, Mir125b1
- Danio rerio (zebrafish): mir125b-1, mir125b-2, mir125b-3, mir125c

References:
- Sun YM et al. Diverse functions of miR-125 family in different cell contexts. J Hematol Oncol 6:6 (2013) doi:10.1186/1756-8722-6-6
